Organism: Mus musculus

Receptors in cell-cell communication lists:
Anxa1 (Annexin A1): listed by OmniPath ligrecextra

Ligand: Fpr-s1
Protein name: Formyl peptide receptor-related sequence 1